Pathway figure: Signaling pathway involving CaMKK regulation of GluA1 synthesis and synaptic incorporation as CP-AMPARs
Paper: Brain-Derived Neurotrophic Factor Activation of CaM-Kinase Kinase via Transient Receptor Potential Canonical Channels Induces the Translation and Synaptic Incorporation of GluA1-Containing Calcium-Permeable AMPA Receptors. Dale A. Fortin, et al. J Neurosci. 2012 Jun 13;32(24):8127-8137. PMC3390208, Figure 8
Candidate Homo sapiens genes, from OCR of the figure and alias matching: BDNF, PDK1, MTOR

Caption: Schematic of signaling pathway involving CaMKK regulation of GluA1 synthesis and synaptic incorporation as CP-AMPARs. Signaling shown in bold font is documented in the current report whereas signaling in normal font is taken from the literature as cited in the text.
